# Inorganic pyrophosphatase (ppa, PA4031); also called Pyrophosphate phospho-hydrolase, PPase

Organism: Pseudomonas aeruginosa PAO1
Location: Cytoplasm
General function: Involved in magnesium ion binding
Specific function: Diphosphate + H(2)O = 2 phosphate

## Metabolites
Hydrogen ion; Inorganic phosphate; Phosphate; Pyrophosphate; Water

## Gene Ontology
Component: cell part; cytoplasm; intracellular part
Function: binding; catalytic activity; cation binding; hydrolase activity; hydrolase activity, acting on acid anhydrides; hydrolase activity, acting on acid anhydrides, in phosphorus-containing anhydrides; inorganic diphosphatase activity; ion binding; magnesium ion binding; metal ion binding; pyrophosphatase activity
Process: cellular metabolic process; metabolic process; phosphate metabolic process; phosphorus metabolic process